# transforming growth factor beta, invertebrate
KEGG ortholog K04384
Symbol: TGFBN

Functional classification
Cytokines > TGF-beta family > TGF-beta subfamily
Cell adhesion molecules and their ligands > 2. Integrin Family > Beta1 integrins > VLA-8 > ITGB1; integrin beta 1
Cell adhesion molecules and their ligands > 2. Integrin Family > Beta1 integrins > alpha V beta 1 > ITGB1; integrin beta 1
Cell adhesion molecules and their ligands > 2. Integrin Family > Beta5 integrins > alpha V beta 5 > ITGB5; integrin beta 5
Cell adhesion molecules and their ligands > 2. Integrin Family > Beta6 integrins > alpha V beta 6 > ITGB6; integrin beta 6
Cell adhesion molecules and their ligands > 2. Integrin Family > Beta8 integrins > alpha V beta 8 > ITGB8; integrin beta 8

Genes in model organisms
Drosophila melanogaster (fruit fly): mav
